Proposed working model of LrHSP17
LrHSP17.2 Plays an Important Role in Abiotic Stress Responses by Regulating ROS Scavenging and Stress-Related Genes in Lilium regale. Shaokang Tang, et al. Plants (Basel). 2024 Sep;13(17). PMC11396892, F7

A proposed working model of LrHSP17.2 involved in resistance to abiotic stress. When Lilium regale suffers from abiotic stress, LrHSP17.2 is rapidly induced, and its protein can exert a chaperone function. This includes improving antioxidant enzyme activity and promoting the folding and formation of transcription factor proteins, thereby regulating hormone synthesis pathway genes, antioxidant enzyme genes, and stress-response genes

Possible Homo sapiens genes, matched automatically to the figure's text: SOD1, SOD2, SOD3, CAT, CRAT, GLYAT, SLC7A1, TRPV6, TF
